Organism: Pseudomonas aeruginosa PAO1
Source: PAMDB

Proteins
Enolase (eno, PA3635); isocitrate dehydrogenase (idh, PA2624); Fructose-1,6-bisphosphatase class 1 (fbp, PA5110); Phosphoglycerate kinase (pgk, PA0552); Glucose-6-phosphate isomerase (pgi, PA4732); Phosphoglucomutase (pgm, PA5131); Isocitrate dehydrogenase [NADP] (icd, PA2623); fructose-1,6-bisphosphate aldolase Fructose-1,6-bisphosphate triosephosphate-lyase (fda, PA0555); Isocitrate lyase (aceA, PA2634); Glyceraldehyde-3-phosphate dehydrogenase A (gapA, PA3195); Succinate dehydrogenase iron-sulfur subunit (sdhB, PA1584); Succinyl-CoA ligase [ADP-forming] subunit alpha (sucD, PA1589); dihydrolipoamide dehydrogenase 3 LPD-3 (lpd3, PA4829); 2-oxoglutarate dehydrogenase E1 component (sucA, PA1585); Pyruvate kinase I (pykF, PA1498); Succinate dehydrogenase cytochrome b556 subunit (sdhC, PA1581); Succinate dehydrogenase flavoprotein subunit (sdhA, PA1583); 2-methylcitrate synthase (prpC, PA0795); Succinyl-CoA ligase [ADP-forming] subunit beta (sucC, PA1588); Dihydrolipoyllysine-residue acetyltransferase component of pyruvate dehydrogenase complex (aceF, PA5016); Dihydrolipoyllysine-residue succinyltransferase component of 2-oxoglutarate dehydrogenase complex (sucB, PA1586); Phosphoenolpyruvate synthase (ppsA, PA1770); Malate synthase G (glcB, PA0482); Pyruvate kinase II (pykA, PA4329); Succinate dehydrogenase hydrophobic membrane anchor subunit (sdhD, PA1582); Citrate synthase (gltA, PA1580); malate:quinone oxidoreductase malate dehydrogenase (mqoB, PA4640); Aconitate hydratase 1 (acnA, PA1562); Malate:quinone oxidoreductase (mqo, PA3452); Aconitate hydratase 2 (acnB, PA1787); Triosephosphate isomerase (tpiA, PA4748); fumarate hydratase fumarase (fumC1, PA4470); Fumarate hydratase class II (fumC, PA0854); probable aldolase 4-hydroxy-2-oxoglutarate aldolase; 2-keto-3-deoxy-6-phosphogluconate aldolase (PA3131); probable aldolase (PA2843); probable glyceraldehyde-3-phosphate dehydrogenase triosephosphate dehydrogenase (PA2323); probable L-malate dehydrogenase; NADPH-dependent delta1-piperideine-2-carboxylate/delta1-pyrroline-2-carboxylate reductase (dpkA, PA1252); probable aldolase (PA0224); probable aconitate hydratase probable aconitase (PA0794); probable aldolase (PA3430); probable pyruvate dehydrogenase E1 component, beta chain (PA3416); probable glyceraldehyde-3-phosphate dehydrogenase (PA3001); probable fumarase probable fumarate hydratase (PA4333); probable pyruvate dehydrogenase E1 component, alpha subunit (PA3417)

Metabolites
Hydrogen ion; ATP; ADP; AMP; Water; NADH; NADPH; NAD+; NADP+; phosphate; coenzyme A; Carbon dioxide; acetyl-CoA; pyruvate; glyoxylate; oxaloacetate; fumarate; succinate; (S)-malate; succinyl-CoA; cis-aconitate; phosphoenolpyruvate; glycerone phosphate; alpha-Ketoglutarate; 3-phospho-D-glycerate; citrate; D-threo-isocitrate; D-glyceraldehyde 3-phosphate; 1,3-bisphospho-D-glycerate; 2-phospho-D-glycerate; β-D-glucose 6-phosphate; β-D-fructofuranose 6-phosphate; fructose 1,6-bisphosphate; ubiquinol(50); ubiquinone(50)

Reactions of these enzymes among the pathway's metabolites
1. fructose 1,6-bisphosphate <=> glycerone phosphate + D-glyceraldehyde 3-phosphate; enzyme: fructose-1,6-bisphosphate aldolase Fructose-1,6-bisphosphate triosephosphate-lyase (fda), probable aldolase 4-hydroxy-2-oxoglutarate aldolase; 2-keto-3-deoxy-6-phosphogluconate aldolase (PA3131), probable aldolase (PA2843), probable aldolase (PA3430)

Pathway: superpathway of glycolysis, pyruvate dehydrogenase, TCA, and glyoxylate bypass (GLYCOLYSIS-TCA-GLYOX-BYPASS)